# Fischer-Zirnsak progeroid syndrome
KEGG disease H02916
Category: Congenital malformation

Fischer-Zirnsak progeroid syndrome (FZPS) is a novel developmental disorder characterized by intrauterine growth retardation, generalized lipodystrophy, and additional progeroid features. It has been reported that mutations in SUPT7L cause this syndrome. SUPT7L encodes a component of the transcriptional coactivator complex STAGA, a nuclear localized multiprotein complex playing a role in various intracellular pathways.

[Genes]
* SUPT7L (SPT7 like, STAGA complex subunit gamma)

[Classification]
* Human diseases in ICD-11 classification > 20 Developmental anomalies > Multiple developmental anomalies or syndromes > LD2B  Syndromes with premature ageing appearance as a major feature

[Cross-references]
* ICD-11: LD2B
* OMIM: 621130

[References]
* Kopp J et al. Loss-of-function variants affecting the STAGA complex component SUPT7L cause a developmental disorder with generalized lipodystrophy. Hum Genet 143:683-694 (2024) doi:10.1007/s00439-024-02669-y
